Cyp2c50 (MGI:MGI:2147497)
GO-CAM causal activity model. Organism: Mus musculus.

Annotated activities:
- Cyp2c50 has arachidonate epoxygenase activity [PMID 15102943]
- Cyp2c50 has linoleic acid epoxygenase activity [PMID 15102943]
- Cyp2c50 acts causally upstream of or within arachidonate metabolic process [PMID 15102943]
- Cyp2c50 acts causally upstream of or within linoleic acid metabolic process [PMID 15102943]